MNXR192469: reaction in the MetaNetX namespace

Reaction: S-adenosyl-L-homocysteine (MNXM1102167) + 5'-deoxyadenosine (MNXM1103313) + Oxidized-flavodoxins (MNXM1105930) + L-methionine (MNXM738804) + an 8-methylmenaquinone (MNXM743773) = Reduced-flavodoxins (MNXM1107626) + 2 S-adenosyl-L-methionine (MNXM1363767) + a menaquinone (MNXM732747)
Not balanced or not checked.

The same reaction in each source database:
- ModelSEED rxn48281: 2 S-Adenosyl-L-methionine + Menaquinones + Reduced-flavodoxins = S-Adenosyl-homocysteine + L-Methionine + 5'-Deoxyadenosine + Oxidized-flavodoxins + 8-Methylmenaquinones
